Pathway figure: Interplay between Candida albicans and the Antimicrobial Peptide Armory
Paper: Interplay between Candida albicans and the Antimicrobial Peptide Armory. Marc Swidergall, et al. Eukaryot Cell. 2014 Aug;13(8):950-957. PMC4135787, F2

Caption: C. albicans mechanisms to evade AMP responses. Histatin 5 (Hst 5) is taken up by the C. albicans influx transporters Dur3 and Dur31 and induces the formation of reactive oxygen species (ROS); in addition, Hst 5 acts by promoting the efflux of ions and ATP. The Hog1 MAP kinase pathway is activated during AMP stress and upregulates antioxidative and other response mechanisms to overcome AMP activity. The toxicity of Hst 5 is decreased further by its extrusion from fungal cells via the polyamine efflux transporter Flu1. The cell wall-anchored protease Sap9 cleaves and inactivates Hst 5 on the outside of fungal cells. In addition, the shed exodomain fragment of the Msb2 membrane sensor (Msb2*) binds several AMPs extracellularly to provide broad-range protection against AMPs. P, phosphate.
